Equation: phloretate + oxidized [electron-transfer flavoprotein] + H(+) = (E)-4-coumarate + reduced [electron-transfer flavoprotein]
Left side:
- phloretate: CHEBI:16331; formula C9H9O3, charge -1; SMILES O=C([O-])CCc1ccc(O)cc1
- oxidized [electron-transfer flavoprotein]: GENERIC:10685; reactive part FAD (CHEBI:57692)
- H(+) [hydron]: CHEBI:15378; formula H, charge 1; SMILES [H+]
Right side:
- (E)-4-coumarate [trans-4-coumarate]: CHEBI:12876; formula C9H7O3, charge -1; SMILES O=C([O-])/C=C/c1ccc(O)cc1
- reduced [electron-transfer flavoprotein]: GENERIC:10686; reactive part FADH2 (CHEBI:58307)
Reaction SMILES (left to right): O=C([O-])CCC1=CC=C(O)C=C1.CC1=CC2=C(C=C1C)N(C[C@H](O)[C@H](O)[C@H](O)COP(=O)([O-])OP(=O)([O-])OC[C@H]1O[C@@H](N3C=NC4=C3N=CN=C4N)[C@H](O)[C@@H]1O)C1=NC(=O)[N-]C(=O)C1=N2.[H+]>>O=C([O-])/C=C/C1=CC=C(O)C=C1.CC1=CC2=C(C=C1C)N(C[C@H](O)[C@H](O)[C@H](O)COP(=O)([O-])OP(=O)([O-])OC[C@H]1O[C@@H](N3C=NC4=C3N=CN=C4N)[C@H](O)[C@@H]1O)C1=C(N2)C(=O)NC(=O)N1
Status: approved, chemically balanced.

Enzymes curated in Swiss-Prot (1 proteins, 1 organisms):
- Clostridium sporogenes (strain ATCC 15579): acdA (J7TF92; physiological direction right-to-left; experimental; PMID:29168502)

Literature: PMID:29168502

Enzyme classification: EC 1.3.8.15, 3-(aryl)acrylate reductase
Cross-references: MetaCyc RXN-19888; KEGG R12534
Rhea entry RHEA:59992.
